EC 1.2.1.38, N-acetyl-gamma-glutamyl-phosphate reductase (SABIO-RK enzyme)
Other names: N-acetyl-L-glutamate-5-semialdehyde:NADP+ 5-oxidoreductase (phosphorylating); reductase, acetyl-gamma-glutamyl phosphate; N-acetylglutamate 5-semialdehyde dehydrogenase; N-acetylglutamic gamma-semialdehyde dehydrogenase; N-acetyl-L-glutamate gamma-semialdehyde:NADP+ oxidoreductase (phosphorylating)
Class: Oxidoreductases > Acting on the aldehyde or oxo group of donors > With NAD(+) or NADP(+) as acceptor

Reactions measured:
- Phosphate + NADP+ + N-Acetyl-L-glutamate 5-semialdehyde <-> H+ + NADPH + N-Acetyl-L-glutamyl 5-phosphate